A lipid-related gene of Homo sapiens (LIPID MAPS Proteome Database).

Summary: This gene maps to a GC-rich region of the X chromosome and was identified by its proximity to a CpG island. It is thought to be a housekeeping gene. Alternative splicing results in multiple transcript variants encoding distinct isoforms.[provided by RefSeq, Dec 2008]
Function: The ubiquitous expression and the conservation of the sequence in distant animal species suggest that the gene codes for a protein with housekeeping functions.
Similarity: Belongs to the bile acid:sodium symporter (BASS) (TC 2.A.28) family.
Subcellular Location: Membrane ; Multi-pass membrane protein .
GO function: bile acid:sodium symporter activity (IEA)
GO process: response to retinoic acid (IEA)
GO component: integral component of membrane (IEA)
Domains: Bile acid:sodium symporter; Bile acid:sodium symporter/arsenical resistance protein Acr3

Name of this entry: SLC10A3, solute carrier family 10, member 3 (Homo sapiens).